Operon: galR
Organism: Escherichia coli K-12 MG1655
Source: RegulonDB 14.5
Location: 2976599-2977630, forward strand
Promoter sequences: the transcription start is the capital letter

Genes in order:
1. galR (b2837): DNA-binding transcriptional dual regulator GalR

Transcription units:
- galR, from promoter galRp (sigma70), start -30 from galR, sequence tcccacgatgaaaacacgccaccccttgaaccaacgggcgttttccgtaacactgaaagaAtgtaagcgtttacccactaa; repressed by GalR-D-galactose, GalS-D-galactose. Unrated evidence, PMID 8416900, 17630975, 35694815.
